Regulon: AfrR regulon
Organism: Rhizobium etli CFN 42
Source: RegPrecise 3
Regulator type: Transcription factor
Regulation mode: repressor
Size: 12 genes in 1 operons
Method: comparative genomics reconstruction; positions are relative to the first gene's start codon
Biological process: 1,5-Anhydro-d-Fructose utilization
Regulator family: LacI
Regulator locus tag: RHE_CH01719
Regulog: AfrR - Rhizobiales

Regulated operons:
- afrR-ydiF-crt-aldh-RHE_CH01723-RHE_CH01724-RHE_CH01725-RHE_CH01726-RHE_CH01727-RHE_CH01728-RHE_CH01729-RHE_CH01730. Sites: GATTTAAATCGTTCCAAAAG at -153 (score 5.2); TTTTTGGAACGTTCCAAATA at -57 (score 6). Genes: afrR (RHE_CH01719): Transcriptional regulator for 1,5-Anhydro-d-Fructose utilization, LacI family; ydiF (RHE_CH01720): putative CoA-transferase; crt (RHE_CH01721): putative enoyl-CoA hydratase; aldh (RHE_CH01722): putative aldehyde dehydrogenase; RHE_CH01723: Sugar ABC transporter, substrate-binding protein; RHE_CH01724: Sugar ABC transporter, inner membrane protein; RHE_CH01725: Sugar ABC transporter, inner membrane protein; RHE_CH01726: Sugar ABC transporter, ATP-binding protein; RHE_CH01727: Glucose-methanol-choline (GMC) oxidoreductase:NAD binding site; RHE_CH01728: Oxidoreductase, GMC family; RHE_CH01729: putative oxidoreductase; RHE_CH01730: putative oxidoreductase protein.
